PERK-Dependent Molecular Mechanisms as a Novel Therapeutic Target for Neurodegenerative Diseases
The PERK-Dependent Molecular Mechanisms as a Novel Therapeutic Target for Neurodegenerative Diseases. Wioletta Rozpędek-Kamińska, et al. Int J Mol Sci. 2020 Mar;21(6):2108. PMC7139310, F1

The schematic view of molecular perturbances resulting in subsequent activation of the protein kinase RNA-like endoplasmic reticulum kinase (PERK)-dependent unfolded protein response (UPR) signaling pathway in the following neurodegenerative disorders: (A) Alzheimer’s disease (AD), (B) Parkinson’s disease (PD), (C) Huntington’s disease (HD), and (D) prion disease. More details are included in the text of the manuscript.

Possible Homo sapiens genes, matched automatically to the figure's text: BACE1, ATF6, ATF4
